Enterovirus protein 2B
KEGG ortholog K25294

Pathways
- Viral genome structure (map03230)
- Viral replication (map03240)
- Virion - Enterovirus (map03263)
